A mathematical model

Component environment
  values: clamp = 1
  CO2_in = 0.05 * 0.0425 * (760 - 23.8) * 0.001
  HCO3_in = 0.03
  pH_in = 6.157 + log10(HCO3_in / CO2_in)
  MOPSt = 0
  pH_cy = pH_calc
Component parameters
  Vfgly = 0.0127
  fracA = 0.01
  KgpA_glyf = 0.0017
  KgpA_pi = 0.004
  KgpA_igly = 0.002
  KgpA_ipi = 0.0047
  KgpA_glyb = 0.00015
  KgpA_g1p = 0.0027
  KgpA_ig1p = 0.0101
  KgpB_pi = 0.0002
  KgpB_ipi = 0.0046
  KgpB_iglyf = 0.015
  KgpB_g1p = 0.0015
  KgpB_ig1p = 0.0074
  KgpB_iglyb = 0.0044
  Kgp_amp = 3.875e-06
  nH = 1.8805
  Vffpglm = 0.0177
  Kpglm_g1p = 6.3e-05
  Kpglm_g6p = 3e-05
  Vbbpgi = 1.3155
  Kpgi_g6p = 0.00048
  Kpgi_f6p = 0.000119
  Vffpfk = 0.0127
  Kpfk_f6p = 0.00018
  Kpfk_f6pT = 0.02
  Kpfk_atp = 8e-05
  Kpfk_atpT = 0.00025
  Kpfk_fbp = 0.00402
  Kpfk_fbpT = 0.00402
  Kpfk_adp = 0.0027
  Kpfk_adpT = 0.0027
  Kpfki = 0.00087 * 10
  Kmpfk = 6e-05
  d = 0.01
  e_ = 0.01
  Lo = 13
  Vffald = 0.0412
  Kald_fbp = 5e-05
  Kald_dhap = 0.002
  Kald_gap = 0.001
  Vfftpi = 0.348
  Ktpi_gap = 0.00032
  Ktpi_dhap = 0.00061
  Vbbg3pdh = 0.631
  Kg3pdh_g3p = 0.00018
  Kg3pdh_nad = 1.2e-05
  Kg3pdh_dhap = 0.00022
  Kg3pdh_nadh = 8e-06
  Vffgad = 0.1865
  Kgapdh_gap = 2.5e-06
  Kgapdh_nad = 9e-05
  Kgapdh_pi = 0.00029
  Kgapdh_bpg = 8e-07
  Kgapdh_nadh = 3.3e-06
  Vbbpgk = 0.0212
  Kpgk_bpg = 0.002
  Kpgk_adp = 8e-06
  Kpgk_3pg = 0.0012
  Kpgk_atp = 0.00035
  Vffpgm = 0.2046
  Kpgm_3pg = 0.0002
  Kpgm_2pg = 1.4e-05
  Vffen = 1.943
  Ken_2pg = 0.0001
  Ken_pep = 0.00037
  Vffpk = 0.0996
  Kpk_pep = 8e-05
  Kpk_adp = 0.0003
  Kpk_pyr = 0.00705
  Kpk_atp = 0.00113
  Vffldh = 0.2687
  Kldh_pyr = 0.000335
  Kldh_nadh = 2e-06
  Kldh_lac = 0.017
  Kldh_nad = 0.000849
  VforCK = 11.1371
  Kck_pcr = 0.00111
  Kck_iatp = 0.0035
  Kck_iadp = 0.000135
  Kck_ipcr = 0.0039
  Kck_cr = 0.0038
  Kck_Iadp = 1.5e-05
  Kck_Ipcr = 0.0039
  Kck_Icr = 0.058
  Kck_Iatp = 0.004346
  Kck_Ii = 0.001
  Vfadk = 2.5627
  Kadk_amp = 0.00032
  Kadk_atp = 0.00027
  Kadk_adp = 0.00035
  kut = 0.0827
  VmaxOxPhos = 0.0037
  Kmadp = 4.8339e-05
  nnHH = 2.429
  Vmax_MCT = 0.00462138
  Klac1 = 0.0255
  pKmct1 = 8.89
  PSVCO2 = 2.3084
  X_CA = 740
  kf_hydrCO2 = 0.0469 * 60
  Keq_CA = 10^(-6.157)
  kb_hydrCO2 = kf_hydrCO2 / Keq_CA
  Flow = 0.004
  V_cell = 0.055 * 0.67 * 0.001
  V_ec = 0.000149 - 0.055 / 1.06 * 0.001
  bufcapfixed = 0.0141865
Component equilibrium_constants
  T = 298.15
  I = 0.17
  k = 0.14
  c0 = 1
  R = 0.008314
  B = 1.6
  I1 = 0.1
  alphadebye = 1.17582
  IcorrpKa = alphadebye * (sqrt(I1) / (1 + B * sqrt(I1)) - sqrt(I) / (1 + B * sqrt(I))) / ln(10)
  RTalpha = 2.91482
  IcorrdeltaGpof = RTalpha * sqrt(I) / (1 + B * sqrt(I))
  pKa1_Pi = 6.75 + IcorrpKa * (2^2 + 1^2 - 1^2)
  pKamg_Pi = 1.65 + IcorrpKa * (2^2 + 2^2 - 0^2)
  pKak_Pi = 0.5
  P_Pi = 1 + 10^(-pH_cy + pKa1_Pi) + mg / c0 * 10^pKamg_Pi + k / c0 * 10^pKak_Pi
  HPi2 = 1 / P_Pi
  H2Pi1 = 10^(-pH_cy + pKa1_Pi) * HPi2
  kPi = k / c0 * 10^pKak_Pi * HPi2
  mgPi = mg / c0 * 10^pKamg_Pi * HPi2
  Navg_Pi = H2Pi1
  dNavgPidH = 10^pKa1_Pi * P_Pi * (1 - H2Pi1) / (c0 * P_Pi^2)
  NH_HPi2 = 1
  deltaGof_HPi2 = -1096.1
  deltaGpof_HPi2 = deltaGof_HPi2 + NH_HPi2 * ln(10) * R * T * pH_cy - IcorrdeltaGpof * (4 - NH_HPi2)
  pKa1_ATP = 6.48 + IcorrpKa * (4^2 + 1^2 - 3^2)
  pKamg_ATP = 4.19 + IcorrpKa * (4^2 + 2^2 - 2^2)
  pKak_ATP = 1.17 + IcorrpKa * (4^2 + 1^2 - 3^2)
  P_ATP = 1 + 10^(-pH_cy + pKa1_ATP) + mg / c0 * 10^pKamg_ATP + k / c0 * 10^pKak_ATP
  ATP4 = 1 / P_ATP
  HATP3 = 10^(-pH_cy + pKa1_ATP) * ATP4
  mgATP2 = mg / c0 * 10^pKamg_ATP * ATP4
  kATP = k / c0 * 10^pKak_ATP * ATP4
  Navg_ATP = HATP3
  dNavgATPdH = 10^pKa1_ATP * P_ATP * (1 - HATP3) / (c0 * P_ATP^2)
  NH_ATP4 = 12
  deltaGof_ATP4 = -2768.1
  deltaGpof_ATP4 = deltaGof_ATP4 + NH_ATP4 * R * T * ln(10) * pH_cy - IcorrdeltaGpof * (16 - NH_ATP4)
  pKak_ADP = 1
  pKa1_ADP = 6.38 + IcorrpKa * (3^2 + 1^2 - 2^2)
  pKamg_ADP = 3.25 + IcorrpKa * (3^2 + 2^2 - 1^2)
  P_ADP = 1 + 10^(-pH_cy + pKa1_ADP) + mg / c0 * 10^pKamg_ADP + k / c0 * 10^pKak_ADP
  ADP3 = 1 / P_ADP
  HADP2 = 10^(-pH_cy + pKa1_ADP) * ADP3
  mgADP = ADP3 * mg / c0 * 10^pKamg_ADP
  kADP = ADP3 * k / c0 * 10^pKak_ADP
  Navg_ADP = HADP2
  dNavgADPdH = 10^pKa1_ADP * P_ADP * (1 - HADP2) / (c0 * P_ADP^2)
  NH_ADP3 = 12
  deltaGof_ADP3 = -1906.13
  deltaGpof_ADP3 = deltaGof_ADP3 + NH_ADP3 * R * T * ln(10) * pH_cy - IcorrdeltaGpof * (9 - NH_ADP3)
  pKa1_AMP = 6.29 + IcorrpKa * (2^2 + 1^2 - 1^2)
  pKamg_AMP = 1.92 + IcorrpKa * (2^2 + 2^2 - 0^2)
  P_AMP = 1 + 10^(pKa1_AMP - pH_cy) + mg / c0 * 10^pKamg_AMP
  AMP2 = 1 / P_AMP
  HAMP1 = AMP2 * 10^(pKa1_AMP - pH_cy)
  mgAMP = mg / c0 * 10^pKamg_AMP * AMP2
  Navg_AMP = HAMP1
  dNavgAMPdH = 10^pKa1_AMP * (P_AMP - 10^(-pH_cy + pKa1_AMP)) / (c0 * P_AMP^2)
  NH_AMP2 = 12
  deltaGof_AMP2 = -1040.45
  deltaGpof_AMP2 = deltaGof_AMP2 + NH_AMP2 * ln(10) * R * T * pH_cy - IcorrdeltaGpof * (4 - NH_AMP2)
  pKak_PCR = 0.31
  pKa1_PCR = 4.5 + IcorrpKa * (2^2 + 1^2 - 1^2)
  pKamg_PCR = 1.6 + IcorrpKa * (2^2 + 2^2 - 0^2)
  P_PCR = 1 + 10^(-pH_cy + pKa1_PCR) + mg / c0 * 10^pKamg_PCR + k / c0 * 10^pKak_PCR
  HPCR = 1 / P_PCR
  H2PCR = 10^(-pH_cy + pKa1_PCR) * HPCR
  kPCR = k / c0 * 10^pKak_PCR * HPCR
  mgPCR = mg / c0 * 10^pKamg_PCR * HPCR
  Navg_PCR = H2PCR
  dNavgPCRdH = 10^pKa1_PCR * (P_PCR - 10^(-pH_cy + pKa1_PCR)) / (c0 * P_PCR^2)
  NH_HPCR = 8
  pKa1_CR = 2.3
  P_CR = 1 + 10^(-pH_cy + pKa1_CR)
  HCR = 1 / P_CR
  H2CR = HCR * 10^(-pH_cy + pKa1_CR)
  Navg_CR = 0 * HCR + 1 * H2CR
  dNavgCRdH = 10^pKa1_CR * (P_CR - 10^(-pH_cy + pKa1_CR)) / (c0 * P_CR^2)
  NH_HCR = 9
  pKa1_G1P = 6.09 + IcorrpKa * (2^2 + 1^2 - 1^2)
  pKamg_G1P = 2.48 + IcorrpKa * (2^2 + 2^2 - 0^2)
  P_G1P = 1 + 10^(-pH_cy) * 10^pKa1_G1P + mg / c0 * 10^pKamg_G1P
  UG1P = 1 / P_G1P
  HG1P = UG1P * 10^(-pH_cy + pKa1_G1P)
  mgG1P = UG1P * mg / c0 * 10^pKamg_G1P
  Navg_G1P = HG1P
  dNavgG1PdH = 10^pKa1_G1P * (P_G1P - 10^(-pH_cy + pKa1_G1P)) / (c0 * P_G1P^2)
  NH_UG1P = 11
  deltaGof_UG1P = -1756.87
  deltaGpof_UG1P = deltaGof_UG1P + NH_UG1P * ln(10) * R * T * pH_cy - IcorrdeltaGpof * (4 - NH_UG1P)
  pKa1_G6P = 6.11 + IcorrpKa * (2^2 + 1^2 - 1^2)
  P_G6P = 1 + 10^(-pH_cy + pKa1_G6P)
  UG6P = 1 / P_G6P
  HG6P = UG6P * 10^(-pH_cy + pKa1_G6P)
  Navg_G6P = HG6P
  dNavgG6PdH = 10^pKa1_G6P * (P_G6P - 10^(-pH_cy + pKa1_G6P)) / (c0 * P_G6P^2)
  dNavgG6Pdmg = 0
  NH_UG6P = 11
  deltaGof_UG6P = -1763.94
  deltaGpof_UG6P = deltaGof_UG6P + NH_UG6P * ln(10) * R * T * pH_cy - IcorrdeltaGpof * (4 - NH_UG6P)
  pKa1_F6P = 5.89 + IcorrpKa * (2^2 + 1^2 - 1^2)
  P_F6P = 1 + 10^(-pH_cy + pKa1_F6P)
  UF6P = 1 / P_F6P
  HF6P = UF6P * 10^(-pH_cy + pKa1_F6P)
  Navg_F6P = HF6P
  dNavgF6PdH = 10^pKa1_F6P * (P_F6P - 10^(-pH_cy + pKa1_F6P)) / (c0 * P_F6P^2)
  NH_UF6P = 11
  deltaGof_UF6P = -1760.8
  deltaGpof_UF6P = deltaGof_UF6P + NH_UF6P * ln(10) * R * T * pH_cy - IcorrdeltaGpof * (4 - NH_UF6P)
  pKa1_FDP = 6.4
  pKamg_FDP = 2.7
  P_FDP = 1 + 10^(-pH_cy + pKa1_FDP) + mg / c0 * 10^pKamg_FDP
  UFDP = 1 / P_FDP
  HFDP = UFDP * 10^(-pH_cy + pKa1_FDP)
  mgFDP = UFDP * mg / c0 * 10^pKamg_FDP
  Navg_FDP = HFDP
  dNavgFDPdH = 10^pKa1_FDP * P_FDP * (1 - HFDP) / (c0 * P_FDP^2)
  NH_UFDP = 10
  deltaGof_UFDP = -2601.4
  deltaGpof_UFDP = deltaGof_UFDP + NH_UFDP * ln(10) * R * T * pH_cy - IcorrdeltaGpof * (16 - NH_UFDP)
  pKa1_GAP = 6.45
  P_GAP = 1 + 10^(-pH_cy + pKa1_GAP)
  UGAP = 1 / P_GAP
  HGAP = UGAP * 10^(-pH_cy + pKa1_GAP)
  Navg_GAP = HGAP
  dNavgGAPdH = 10^pKa1_GAP * (P_GAP - 10^(-pH_cy + pKa1_GAP)) / (c0 * P_GAP^2)
  dNavgGAPdmg = 0
  NH_UGAP = 5
  deltaGof_UGAP = -1288.6
  deltaGpof_UGAP = deltaGof_UGAP + NH_UGAP * ln(10) * R * T * pH_cy - IcorrdeltaGpof * (4 - NH_UGAP)
  pKamg_G3P = 1.63
  pKa1_G3P = 6.22 + IcorrpKa * (2^2 + 1^2 - 1^2)
  P_G3P = 1 + 10^(-pH_cy + pKa1_G3P) + mg / c0 * 10^pKamg_G3P
  UG3P = 1 / P_G3P
  HG3P = UG3P * 10^(-pH_cy + pKa1_G3P)
  mgG3P = UG3P * mg / c0 * 10^pKamg_G3P
  Navg_G3P = HG3P
  dNavgG3PdH = 10^pKa1_G3P * (P_G3P - 10^(-pH_cy + pKa1_G3P)) / (c0 * P_G3P^2)
  NH_UG3P = 7
  deltaGof_UG3P = -1339.25
  deltaGpof_UG3P = deltaGof_UG3P + NH_UG3P * ln(10) * R * T * pH_cy - IcorrdeltaGpof * (4 - NH_UG3P)
  pKa1_DHAP = 5.9
  pKamg_DHAP = 1.57
  P_DHAP = 1 + 10^(-pH_cy + pKa1_DHAP) + mg / c0 * 10^pKamg_DHAP
  UDHAP = 1 / P_DHAP
  HDHAP = UDHAP * 10^(-pH_cy + pKa1_DHAP)
  mgDHAP = UDHAP * mg / c0 * 10^pKamg_DHAP
  Navg_DHAP = HDHAP
  dNavgDHAPdH = 10^pKa1_DHAP * (P_DHAP - 10^(-pH_cy + pKa1_DHAP)) / (c0 * P_DHAP^2)
  NH_UDHAP = 5
  deltaGof_UDHAP = -1296.26
  deltaGpof_UDHAP = deltaGof_UDHAP + NH_UDHAP * ln(10) * R * T * pH_cy - IcorrdeltaGpof * (4 - NH_UDHAP)
  pKa1_13DPG = 7.5
  P_13DPG = 1 + 10^(-pH_cy + pKa1_13DPG)
  U13DPG = 1 / P_13DPG
  H13DPG = U13DPG * 10^(-pH_cy + pKa1_13DPG)
  Navg_13DPG = H13DPG
  dNavg13DPGdH = 10^pKa1_13DPG * (P_13DPG - 10^(-pH_cy + pKa1_13DPG)) / (c0 * P_13DPG^2)
  NH_U13DPG = 4
  deltaGof_U13DPG = -2356.14
  deltaGpof_U13DPG = deltaGof_U13DPG + NH_U13DPG * ln(10) * R * T * pH_cy - IcorrdeltaGpof * (16 - NH_U13DPG)
  pKa1_3PG = 6.21
  P_3PG = 1 + 10^(-pH_cy + 6.21)
  U3PG = 1 / P_3PG
  H3PG = U3PG * 10^(-pH_cy + 6.21)
  Navg_3PG = H3PG
  dNavg3PGdH = 10^pKa1_3PG * (P_3PG - 10^(-pH_cy + pKa1_3PG)) / (c0 * P_3PG^2)
  NH_U3PG = 4
  deltaGof_U3PG = -1502.54
  deltaGpof_U3PG = deltaGof_U3PG + NH_U3PG * ln(10) * R * T * pH_cy - IcorrdeltaGpof * (9 - NH_U3PG)
  pKa1_2PG = 7
  pKamg_2PG = 2.45
  pKak_2PG = 1.18
  P_2PG = 1 + 10^(-pH_cy + pKa1_2PG) + mg / c0 * 10^pKamg_2PG + k / c0 * 10^pKak_2PG
  U2PG = 1 / P_2PG
  H2PG = U2PG * 10^(-pH_cy + pKa1_2PG)
  mg2PG = U2PG * mg / c0 * 10^pKamg_2PG
  k2PG = U2PG * k / c0 * 10^pKak_2PG
  Navg_2PG = H2PG
  dNavg2PGdH = 10^pKa1_2PG * (P_2PG - 10^(-pH_cy + pKa1_2PG)) / (c0 * P_2PG^2)
  NH_U2PG = 4
  deltaGof_U2PG = -1496.38
  deltaGpof_U2PG = deltaGof_U2PG + NH_U2PG * ln(10) * R * T * pH_cy - IcorrdeltaGpof * (9 - NH_U2PG)
  pKa1_PEP = 6.35
  pKamg_PEP = 2.26
  pKak_PEP = 1.08
  P_PEP = 1 + 10^(pKa1_PEP - pH_cy) + mg / c0 * 10^pKamg_PEP + k / c0 * 10^pKak_PEP
  UPEP = 1 / P_PEP
  HPEP = UPEP * 10^(pKa1_PEP - pH_cy)
  kPEP = UPEP * k / c0 * 10^pKak_PEP
  mgPEP = UPEP * mg / c0 * 10^pKamg_PEP
  Navg_PEP = HPEP
  dNavgPEPdH = 10^pKa1_PEP * (P_PEP - 10^(-pH_cy + pKa1_PEP)) / (c0 * P_PEP^2)
  NH_UPEP = 2
  deltaGof_UPEP = -1263.65
  deltaGpof_UPEP = deltaGof_UPEP + NH_UPEP * ln(10) * R * T * pH_cy - IcorrdeltaGpof * (9 - NH_UPEP)
  pKa1_PYR = 2.49
  P_PYR = 1 + 10^(-pH_cy + pKa1_PYR)
  UPYR = 1 / P_PYR
  HPYR = UPYR * 10^(-pH_cy + pKa1_PYR)
  Navg_PYR = HPYR
  dNavgPYRdH = 10^pKa1_PYR * (P_PYR - 10^(-pH_cy + pKa1_PYR)) / (c0 * P_PYR^2)
  dNavgPYRdmg = 0
  NH_UPYR = 3
  deltaGof_UPYR = -472.27
  deltaGpof_UPYR = deltaGof_UPYR + NH_UPYR * ln(10) * R * T * pH_cy - IcorrdeltaGpof * (1 - NH_UPYR)
  pKamg_LAC = 0.98
  pKa1_LAC = 3.67 + IcorrpKa * (1^2 + 1^2 - 0^2)
  P_LAC = 1 + 10^(-pH_cy + pKa1_LAC) + mg / c0 * 10^pKamg_LAC
  ULAC = 1 / P_LAC
  HLAC = ULAC * 10^(-pH_cy + pKa1_LAC)
  mgLAC = mg / c0 * 10^pKamg_LAC * ULAC
  Navg_LAC = HLAC
  dNavgLACdH = 10^pKa1_LAC * (P_LAC - 10^(-pH_cy + pKa1_LAC)) / (c0 * P_LAC^2)
  dmgLACdmg = (P_LAC * 10^pKamg_LAC / c0 - mg / c0 * 10^(2 * pKamg_LAC) / c0) / P_LAC^2
  dmgLACdpH = mg / c0 * 10^(-pH_cy + pKa1_LAC + pKamg_LAC) * ln(10) / P_LAC^2
  NH_ULAC = 5
  deltaGof_ULAC = -516.72
  deltaGpof_ULAC = deltaGof_ULAC + NH_ULAC * ln(10) * R * T * pH_cy - IcorrdeltaGpof * (1 - NH_ULAC)
  dNH_GLY = -10
  deltaGpo_GLY = 655.7 + dNH_GLY * ln(10) * R * T * pH_cy
  NH_NAD = 26
  deltaGof_NAD = 0
  deltaGpof_NAD = deltaGof_NAD + NH_NAD * ln(10) * R * T * pH_cy - IcorrdeltaGpof * (1 - NH_NAD)
  NH_NADH = 27
  deltaGof_NADH = 22.65
  deltaGpof_NADH = deltaGof_NADH + NH_NADH * ln(10) * R * T * pH_cy - IcorrdeltaGpof * (4 - NH_NADH)
  NH_H2O = 2
  deltaGof_H2O = -237.19
  deltaGpof_H2O = deltaGof_H2O + NH_H2O * ln(10) * R * T * pH_cy - IcorrdeltaGpof * (0 - NH_H2O)
  NH_H = 1
  deltaGof_H = 0
  deltaGpof_H = deltaGof_H + NH_H * ln(10) * R * T * pH_cy
  deltaH_CK = Navg_ATP + Navg_CR - Navg_PCR - Navg_ADP + NH_ATP4 + NH_HCR - NH_HPCR - NH_ADP3
  slopeint_1 = 1000 * 2.04742
  slopeint_2 = 1000 * 0.0138384
  Kref_CKT = exp(slopeint_1 / T + slopeint_2)
  I25 = 0.25
  alphadebye1 = 1.10708 - 0.00154508 * T + 5.95584e-06 * T^2
  IcorrneglnKrefCK = alphadebye1 * (sqrt(I25) / (1 + 1.6 * sqrt(I25)) - sqrt(I) / (1 + 1.6 * sqrt(I)))
  neglnKrefCK_Iexp = -ln(Kref_CKT) + IcorrneglnKrefCK * (4^2 + 0^2 - 2^2 - 3^2 - 1^2)
  Kref_CK = exp(-neglnKrefCK_Iexp)
  deltaGpo_CK = (-R) * T * ln(Kref_CK)
  Kapp_CK = exp((-deltaGpo_CK) / (R * T)) * 10^(-pH_cy) * P_ATP * P_CR / (P_PCR * P_ADP)
  deltaH_ADK = 2 * Navg_ADP - Navg_ATP - Navg_AMP + 2 * NH_ADP3 - NH_ATP4 - NH_AMP2
  deltaGpo_ADK = 2 * deltaGpof_ADP3 - deltaGpof_ATP4 - deltaGpof_AMP2
  Kapp_ADK = exp((-deltaGpo_ADK) / (R * T)) * P_ADP^2 / (P_ATP * P_AMP)
  deltaH_GP = Navg_G1P - Navg_Pi + 1 - NH_HPi2
  deltaGpo_GP = deltaGpo_GLY + deltaGpof_UG1P - deltaGpof_HPi2
  Kapp_GP = exp((-deltaGpo_GP) / (R * T)) * P_G1P / P_Pi
  deltaH_PGLM = Navg_G6P - Navg_G1P + NH_UG6P - NH_UG1P
  deltaGpo_PGLM = deltaGpof_UG6P - deltaGpof_UG1P
  Kapp_PGLM = exp((-deltaGpo_PGLM) / (R * T)) * P_G6P / P_G1P
  deltaH_PGI = Navg_F6P - Navg_G6P + NH_UF6P - NH_UG6P
  deltaGpo_PGI = deltaGpof_UF6P - deltaGpof_UG6P
  Kapp_PGI = exp((-deltaGpo_PGI) / (R * T)) * P_F6P / P_G6P
  deltaH_PFK = Navg_ADP + Navg_FDP - Navg_F6P - Navg_ATP + NH_ADP3 + NH_UFDP - NH_UF6P - NH_ATP4
  deltaGpo_PFK = deltaGpof_UFDP + deltaGpof_ADP3 + deltaGpof_H - deltaGpof_UF6P - deltaGpof_ATP4
  Kapp_PFK = exp((-deltaGpo_PFK) / (R * T)) * P_FDP * P_ADP / (P_F6P * P_ATP * 10^(-pH_cy))
  deltaH_ALD = Navg_DHAP + Navg_GAP - Navg_FDP + NH_UDHAP + NH_UGAP - NH_UFDP
  deltaGpo_ALD = deltaGpof_UDHAP + deltaGpof_UGAP - deltaGpof_UFDP
  Kapp_ALD = exp((-deltaGpo_ALD) / (R * T)) * P_GAP * P_FDP / P_DHAP
  deltaH_TPI = Navg_DHAP - Navg_GAP + NH_UDHAP - NH_UGAP
  deltaGpo_TPI = deltaGpof_UDHAP - deltaGpof_UGAP
  Kapp_TPI = exp((-deltaGpo_TPI) / (R * T)) * P_DHAP / P_GAP
  deltaH_GAPDH = Navg_13DPG - Navg_GAP - Navg_Pi + NH_U13DPG + NH_NADH - NH_UGAP - NH_HPi2 - NH_NAD
  deltaGpo_GAPDH = deltaGpof_U13DPG + deltaGpof_NADH + deltaGpof_H - deltaGpof_HPi2 - deltaGpof_UGAP - deltaGpof_NAD
  Kapp_GAPDH = exp((-deltaGpo_GAPDH) / (R * T)) * P_13DPG / (P_Pi * P_GAP * 10^(-pH_cy))
  deltaH_G3PDH = Navg_DHAP - Navg_G3P + NH_UDHAP + NH_NADH - NH_NAD - NH_UG3P
  deltaGpo_G3PDH = deltaGpof_H + deltaGpof_NADH + deltaGpof_UDHAP - deltaGpof_NAD - deltaGpof_UG3P
  Kapp_G3PDH = exp((-deltaGpo_G3PDH) / (R * T)) * P_DHAP / (P_G3P * 10^(-pH_cy))
  deltaH_PGK = Navg_3PG + Navg_ATP - Navg_13DPG - Navg_ADP + NH_U3PG + NH_ATP4 - NH_U13DPG - NH_ADP3
  deltaGpo_PGK = deltaGpof_ATP4 + deltaGpof_U3PG - deltaGpof_U13DPG - deltaGpof_ADP3
  Kapp_PGK = exp((-deltaGpo_PGK) / (R * T)) * P_ATP * P_3PG / (P_13DPG * P_ADP)
  deltaH_PGM = Navg_2PG - Navg_3PG + NH_U2PG - NH_U3PG
  deltaGpo_PGM = deltaGpof_U2PG - deltaGpof_U3PG
  Kapp_PGM = exp((-deltaGpo_PGM) / (R * T)) * P_2PG / P_3PG
  deltaH_ENOL = Navg_PEP - Navg_2PG + NH_H2O + NH_UPEP - NH_U2PG
  deltaGpo_ENOL = deltaGpof_H2O + deltaGpof_UPEP - deltaGpof_U2PG
  Kapp_ENOL = exp((-deltaGpo_ENOL) / (R * T)) * P_PEP / P_2PG
  deltaH_PK = Navg_PYR + Navg_ATP - Navg_PEP - Navg_ADP + NH_UPYR + NH_ATP4 - NH_UPEP - NH_ADP3
  deltaGpo_PK = deltaGpof_UPYR + deltaGpof_ATP4 - deltaGpof_H - deltaGpof_UPEP - deltaGpof_ADP3
  Kapp_PK = exp((-deltaGpo_PK) / (R * T)) * P_PYR * P_ATP * 10^(-pH_cy) / (P_PEP * P_ADP)
  deltaH_LDH = Navg_LAC - Navg_PYR + NH_ULAC + NH_NAD - NH_UPYR - NH_NADH
  deltaGpo_LDH = deltaGpof_ULAC + deltaGpof_NAD - deltaGpof_UPYR - deltaGpof_NADH - deltaGpof_H
  Kapp_LDH = exp((-deltaGpo_LDH) / (R * T)) * P_LAC * 10^(-pH_cy) / P_PYR
  deltaH_ATPase = Navg_ADP + Navg_Pi - Navg_ATP + NH_ADP3 + NH_HPi2 - NH_ATP4 - NH_H2O
  deltaGpo_ATPase = deltaGpof_ADP3 + deltaGpof_HPi2 + deltaGpof_H - deltaGpof_H2O - deltaGpof_ATP4
  Kapp_ATPase = exp((-deltaGpo_ATPase) / (R * T)) * P_ADP * P_Pi / (P_ATP * 10^(-pH_cy))
Component glycogen_phosphorylase_A
  Dglya = 1 + Gly / KgpA_glyf + Pi / KgpA_pi + Gly * Pi / (KgpA_glyf * KgpA_ipi) + Gly / KgpA_glyb + G1P / KgpA_g1p + Gly * G1P / (KgpA_ig1p * KgpA_glyb)
  pa = 1.404 / (1 + 10^(5.94 - pH_cy) + 10^(pH_cy - 7.29))
  VbglyA = pa * Vfgly * KgpA_glyb * KgpA_ig1p / (KgpA_igly * KgpA_pi * Kapp_GP)
  glyAF = pa * Vfgly * Pi / (KgpA_igly * KgpA_pi) / Dglya
  glyAR = VbglyA * Gly / (KgpA_glyb * KgpA_ig1p) / Dglya
  flux_GPa = fracA * (Gly * glyAF - G1P * glyAR)
Component glycogen_phosphorylase_B
  fracB = 1 - fracA
  M = (AMP / Kgp_amp)^nH / (1 + (AMP / Kgp_amp)^nH)
  Dglyb = 1 + Gly / KgpB_iglyf + Pi / KgpB_ipi + Gly / KgpB_iglyb + G1P / KgpB_ig1p + Gly * Pi / (KgpB_iglyf * KgpB_pi) + Gly * G1P / (KgpB_g1p * KgpB_iglyb)
  pb = 1.75 / (1 + 10^(6.12 - pH_cy) + 10^(pH_cy - 7.03))
  VbglyB = pb * Vfgly * KgpB_g1p * KgpB_iglyb / (KgpB_iglyf * KgpB_pi * Kapp_GP)
  glyBF = pb * M * Vfgly * Pi / (KgpB_iglyf * KgpB_pi) / Dglyb
  glyBR = M * VbglyB * Gly / (KgpB_g1p * KgpB_iglyb) / Dglyb
  flux_GPb = fracB * (Gly * glyBF - G1P * glyBR)
Component PGLM
  Vfpglm = Vffpglm * 1.329 / (1 + 10^(-pH_cy + 6.64) + 10^(pH_cy - 8.36))
  Vbpglm = Vfpglm * Kpglm_g6p / (Kpglm_g1p * Kapp_PGLM)
  v_PGLM = (Vfpglm * G1P / Kpglm_g1p - Vbpglm * G6P / Kpglm_g6p) / (1 + G1P / Kpglm_g1p + G6P / Kpglm_g6p)
Component PGI
  Vbpgi = Vbbpgi / (1 + 10^(-pH_cy + 6.94) + 10^(pH_cy - 9.35))
  Vfpgi = Vbpgi * Kpgi_g6p / Kpgi_f6p * Kapp_PGI
  v_PGI = (Vfpgi * G6P / Kpgi_g6p - Vbpgi * F6P / Kpgi_f6p) / (1 + F6P / Kpgi_f6p + G6P / Kpgi_g6p)
Component PFK
  Vfpfk = Vffpfk / (1 + (pH_cy / 6.8)^(-30))
  Vbpfk = Vfpfk * Kpfk_fbp * Kpfk_adp / (Kpfk_f6p * Kpfk_atp * Kapp_PFK)
  L = Lo * ((1 + ATP / Kpfki) / (1 + d * ATP / Kpfki) * (1 + e * AMP / Kmpfk) / (1 + AMP / Kmpfk))^4
  alpha = Kpfk_f6p * Kpfk_atp / (Kpfk_f6pT * Kpfk_atpT)
  Delta = (1 + F6P / Kpfk_f6p) * (1 + ATP / Kpfk_atp) + FBP / Kpfk_fbp + ADP / Kpfk_adp * (1 + FBP / Kpfk_fbp)
  Deltap = (1 + F6P / Kpfk_f6pT) * (1 + ATP / Kpfk_atpT) + FBP / Kpfk_fbpT + ADP / Kpfk_adpT * (1 + FBP / Kpfk_fbpT)
  v_PFK = (Vfpfk * F6P * ATP / (Kpfk_f6p * Kpfk_atp) / Delta - Vbpfk * ADP * FBP / (Kpfk_adp * Kpfk_fbp) / Delta) * (1 + alpha * L * (Deltap / Delta)^3) / (1 + L * (Deltap / Delta)^4)
Component ALD
  Vfald = Vffald * 1.013 / (1 + 10^(-pH_cy + 5.32) + 10^(pH_cy - 9.15))
  Vbald = Vfald * Kald_gap * Kald_dhap / (Kald_fbp * Kapp_ALD * 1)
  v_ALD = (Vfald * FBP / Kald_fbp - Vbald * GAP * DHAP / (Kald_gap * Kald_dhap)) / (1 + FBP / Kald_fbp + GAP / Kald_gap + DHAP / Kald_dhap)
Component TPI
  Vftpi = Vfftpi
  Vbtpi = Vftpi * Ktpi_dhap / (Ktpi_gap * Kapp_TPI)
  v_TPI = (Vftpi * GAP / Ktpi_gap - Vbtpi * DHAP / Ktpi_dhap) / (1 + GAP / Ktpi_gap + DHAP / Ktpi_dhap)
Component G3PDH
  Dg3pdh = (1 + G3P / Kg3pdh_g3p + NADH / Kg3pdh_nadh) * (1 + DHAP / Kg3pdh_dhap + NAD / Kg3pdh_nadh)
  Vbg3pdh = Vbbg3pdh
  Vfg3pdh = Vbg3pdh * Kg3pdh_g3p * Kg3pdh_nad * Kapp_G3PDH / (Kg3pdh_dhap * Kg3pdh_nadh)
  v_G3PDH = (Vfg3pdh * G3P * NAD / (Kg3pdh_g3p * Kg3pdh_nad) - Vbg3pdh * DHAP * NADH / (Kg3pdh_dhap * Kg3pdh_nadh)) / Dg3pdh
Component GAPDH
  Dgap = 1 + Pi / Kgapdh_pi + GAP / Kgapdh_gap + NAD / Kgapdh_nad + GAP * NAD / (Kgapdh_gap * Kgapdh_nad) + GAP * NAD * Pi / (Kgapdh_gap * Kgapdh_nad * Kgapdh_pi) + BPG / Kgapdh_bpg + NADH / Kgapdh_nadh + BPG * NADH / (Kgapdh_nadh * Kgapdh_bpg)
  Vfgad = Vffgad * 0.0007 * exp(pH_cy * 0.8979)
  Vbgad = Vfgad * Kgapdh_bpg * Kgapdh_nadh * 1 / (Kgapdh_gap * Kgapdh_pi * Kgapdh_nad * Kapp_GAPDH)
  v_GAPDH = (Vfgad * GAP * NAD * Pi / (Kgapdh_nad * Kgapdh_gap * Kgapdh_pi) - Vbgad * BPG * NADH / (Kgapdh_bpg * Kgapdh_nadh)) / Dgap
Component PGK
  Vbpgk = Vbbpgk
  Vfpgk = Vbpgk * Kpgk_bpg * Kpgk_adp / (Kpgk_3pg * Kpgk_atp) * Kapp_PGK
  D_PGK = 1 + ADP / Kpgk_adp + BPG / Kpgk_bpg + BPG * ADP / (Kpgk_bpg * Kpgk_adp) + P3G / Kpgk_3pg + ATP / Kpgk_atp + P3G * ATP / (Kpgk_3pg * Kpgk_atp)
  v_PGK = (Vfpgk * BPG * ADP / (Kpgk_adp * Kpgk_bpg) - Vbpgk * ATP * P3G / (Kpgk_atp * Kpgk_3pg)) / D_PGK
Component PGM
  Vfpgm = Vffpgm * 0.989 / (1 + 10^(-pH_cy + 5.62) + 10^(pH_cy - 8.74))
  Vbpgm = Vfpgm * Kpgm_2pg / (Kpgm_3pg * Kapp_PGM)
  v_PGM = (Vfpgm * P3G / Kpgm_3pg - Vbpgm * P2G / Kpgm_2pg) / (1 + P3G / Kpgm_3pg + P2G / Kpgm_2pg)
Component ENOL
  Vfen = Vffen
  Vben = Vfen * Ken_pep / (Ken_2pg * Kapp_ENOL)
  v_ENOL = (Vfen * P2G / Ken_2pg - Vben * PEP / Ken_pep) / (1 + PEP / Ken_pep + P2G / Ken_2pg)
Component PK
  Vfpk = Vffpk * 1.05 / (1 + 10^(-pH_cy + 5.58) + 10^(pH_cy - 8.79))
  Vbpk = Vfpk * Kpk_pyr * Kpk_atp / (Kpk_pep * Kpk_adp * Kapp_PK)
  v_PK = (Vfpk * PEP * ADP / (Kpk_pep * Kpk_adp) - Vbpk * PYR * ATP / (Kpk_pyr * Kpk_atp)) / (1 + PEP / Kpk_pep + ADP / Kpk_adp + PEP * ADP / (Kpk_pep * Kpk_adp) + ATP / Kpk_atp + PYR / Kpk_pyr + PYR * ATP / (Kpk_pyr * Kpk_atp))
Component LDH
  Vfldh = Vffldh * ((-0.1134) * pH_cy + 1.6069)
  Vbldh = Vfldh * Kldh_lac * Kldh_nad / (Kldh_pyr * Kldh_nadh * Kapp_LDH)
  v_LDH = (Vfldh * PYR * NADH / (Kldh_pyr * Kldh_nadh) - Vbldh * LAC * NAD / (Kldh_lac * Kldh_nad)) / (1 + PYR / Kldh_pyr + NADH / Kldh_nadh + PYR * NADH / (Kldh_pyr * Kldh_nadh) + LAC / Kldh_lac + NAD / Kldh_nad + LAC * NAD / (Kldh_lac * Kldh_nad))
Component creatine_kinase
  VrevCK = VforCK / Kapp_CK * Kck_iatp * Kck_cr / (Kck_iadp * Kck_pcr)
  CK = (VrevCK * ATP * Cr / (Kck_iatp * Kck_cr) - VforCK * ADP * PCr / (Kck_iadp * Kck_pcr)) / (1 + ADP / Kck_iadp + PCr / Kck_ipcr + PCr * ADP / (Kck_iadp * Kck_pcr) + ATP / Kck_iatp + Cr * ATP / (Kck_cr * Kck_iatp))
Component adenylate_kinase
  Vbadk = Vfadk * Kadk_adp^2 / (Kadk_amp * Kadk_atp * Kapp_ADK)
  ADK = (Vfadk * ATP * AMP / (Kadk_atp * Kadk_amp) - Vbadk * (ADP / Kadk_adp)^2) / (1 + ATP / Kadk_atp + AMP / Kadk_amp + ATP * AMP / (Kadk_atp * Kadk_amp) + 2 * ADP / Kadk_adp + ADP^2 / Kadk_adp^2)
Component ATPase
  ATPase = kut * ATP
Component OXPHOS
  oxphos = VmaxOxPhos * (ADP / Kmadp)^nnHH / (1 + (ADP / Kmadp)^nnHH)
Component lactate_transport
  Kh = 10^(-pKmct1)
  v_MCT = Vmax_MCT * (LAC * 10^(-pH_cy) / (Kh * Klac1) - LAC_ec * 10^(-pH_ec) / (Kh * Klac1)) / (LAC * 10^(-pH_cy) / (Kh * Klac1) + 2 + 10^(-pH_cy) / Kh + LAC / Klac1 + LAC_ec / Klac1 + 10^(-pH_ec) / Kh + LAC_ec * 10^(-pH_ec) / (Klac1 * Kh))
Component CO2_generation_transport
  RQ = 1
  PO2ratio = 4.2
  fluxO2 = oxphos / PO2ratio
  fluxCO2 = RQ * fluxO2
Component Passive_permeation_flux
  v_psCO2 = PSVCO2 * (CO2_cy - CO2_ec)
  v_hydrCO2cy = X_CA * (kf_hydrCO2 * CO2_cy - kb_hydrCO2 * 10^(-pH_cy) * HCO3_cy)
  v_hydrCO2ec = 1 * (kf_hydrCO2 * CO2_ec - kb_hydrCO2 * 10^(-pH_ec) * HCO3_ec)
Component buffer_capacity
  bufcapmetab = ln(10) * 10^(-pH_cy) * c0 * (1 + dNavgPidH * Pi + dNavgATPdH * ATP + dNavgADPdH * ADP + dNavgAMPdH * AMP + dNavgPCRdH * PCr + dNavgCRdH * Cr + dNavgG1PdH * G1P + dNavgG6PdH * G6P + dNavgF6PdH * F6P + dNavgFDPdH * FBP + dNavgGAPdH * GAP + dNavgDHAPdH * DHAP + dNavgG3PdH * G3P + dNavg13DPGdH * BPG + dNavg3PGdH * P3G + dNavg2PGdH * P2G + dNavgPEPdH * PEP + dNavgPYRdH * PYR + dNavgLACdH * LAC)
Component proton_flux
  CKprtflux = deltaH_CK * (-CK)
  glycprtflux = deltaH_PGLM * v_PGLM + deltaH_GP * (flux_GPa + flux_GPb) + deltaH_PGI * v_PGI + deltaH_PFK * v_PFK + deltaH_ALD * v_ALD + deltaH_TPI * v_TPI + deltaH_GAPDH * v_GAPDH + deltaH_PGK * v_PGK + deltaH_PGM * v_PGM + deltaH_ENOL * v_ENOL + deltaH_PK * v_PK + deltaH_LDH * v_LDH + deltaH_G3PDH * v_G3PDH
  protons_consumed = CKprtflux + glycprtflux + deltaH_ATPase * ATPase + (-deltaH_ATPase) * oxphos + deltaH_ADK * ADK - v_hydrCO2cy + v_MCT
  pHODEterm1 = protons_consumed / (bufcapfixed + bufcapmetab)
Component differential_equations
  values: PCr = 0.028 molar, Cr = 0.0149 molar, NAD = 0.000792976 molar, NADH = 7.92976e-08 molar, ATP = 0.0083 molar, ADP = 1e-05 molar, AMP = 1e-08 molar, Pi = 0.0016 molar, Gly = 0.026 molar, G1P = 1e-09 molar, G6P = 1e-09 molar, F6P = 1e-09 molar, FBP = 1e-09 molar, DHAP = 1e-09 molar, G3P = 1e-09 molar, GAP = 1e-09 molar, BPG = 1e-09 molar, P3G = 1e-09 molar, P2G = 1e-09 molar, PEP = 1e-09 molar, PYR = 1e-09 molar, LAC = 1e-09 molar, mg = 0.001 molar, pH_calc = 7.14, LAC_ec = 0 molar, HCO3_cy = 0.015 molar, CO2_cy = 0.00156442 molar, HCO3_ec = 0.03 molar, CO2_ec = 0.00156442 molar, MOPS = 0 molar, MOPSH = 0 molar, pH_ec = 7.43977
  d(PCr)/dtime = dPCrdt
  d(Cr)/dtime = dCrdt
  d(NAD)/dtime = dNADdt
  d(NADH)/dtime = dNADHdt
  d(ATP)/dtime = dATPdt
  d(ADP)/dtime = dADPdt
  d(AMP)/dtime = dAMPdt
  d(Pi)/dtime = dPidt
  d(Gly)/dtime = dglydt
  d(G1P)/dtime = dG1Pdt
  d(G6P)/dtime = dG6Pdt
  d(F6P)/dtime = dF6Pdt
  d(FBP)/dtime = dFBPdt
  d(DHAP)/dtime = dDHAPdt
  d(G3P)/dtime = dG3Pdt
  d(GAP)/dtime = dGAPdt
  d(BPG)/dtime = dBPGdt
  d(P3G)/dtime = dP3Gdt
  d(P2G)/dtime = dP2Gdt
  d(PEP)/dtime = dPEPdt
  d(PYR)/dtime = dPYRdt
  d(LAC)/dtime = dLACdt
  d(mg)/dtime = dmgdt
  d(pH_calc)/dtime = dpH_calcdt
  d(LAC_ec)/dtime = dLACecdt
  d(HCO3_cy)/dtime = dHCO3cydt
  d(CO2_cy)/dtime = dCO2cydt
  d(HCO3_ec)/dtime = dHCO3ecdt
  d(CO2_ec)/dtime = dCO2ecdt
  d(MOPS)/dtime = dMOPSdt
  d(MOPSH)/dtime = dMOPSHdt
  d(pH_ec)/dtime = dpHecdt
  dPCrdt = clamp * CK
  dCrdt = clamp * (-CK)
  dNADdt = clamp * (-v_GAPDH - v_G3PDH + v_LDH)
  dNADHdt = clamp * (v_GAPDH + v_G3PDH - v_LDH)
  dATPdt = clamp * (-CK - ADK - v_PFK + v_PGK + v_PK - ATPase + oxphos)
  dADPdt = clamp * (CK + 2 * ADK + v_PFK - v_PGK - v_PK + ATPase - oxphos)
  dAMPdt = clamp * (-ADK)
  dPidt = clamp * (-(flux_GPa + flux_GPb) - v_GAPDH + ATPase - oxphos)
  dglydt = clamp * (-(flux_GPa + flux_GPb))
  dG1Pdt = clamp * (flux_GPa + flux_GPb - v_PGLM)
  dG6Pdt = clamp * (v_PGLM - v_PGI)
  dF6Pdt = clamp * (v_PGI - v_PFK)
  dFBPdt = clamp * (v_PFK - v_ALD)
  dDHAPdt = clamp * (v_ALD + v_TPI + v_G3PDH)
  dG3Pdt = clamp * (-v_G3PDH)
  dGAPdt = clamp * (v_ALD - v_TPI - v_GAPDH)
  dBPGdt = clamp * (v_GAPDH - v_PGK)
  dP3Gdt = clamp * (v_PGK - v_PGM)
  dP2Gdt = clamp * (v_PGM - v_ENOL)
  dPEPdt = clamp * (v_ENOL - v_PK)
  dPYRdt = clamp * (v_PK - v_LDH)
  dLACdt = clamp * (v_LDH - v_MCT)
  dmgdt = clamp * 0
  dpH_calcdt = clamp * pHODEterm1
  dLACecdt = clamp * (V_cell * v_MCT / V_ec - Flow * LAC_ec / V_ec)
  dHCO3cydt = clamp * v_hydrCO2cy
  dCO2cydt = clamp * (fluxCO2 - v_hydrCO2cy - v_psCO2)
  dHCO3ecdt = clamp * (Flow * (HCO3_in - HCO3_ec) / V_ec + v_hydrCO2ec)
  dCO2ecdt = clamp * (Flow * (CO2_in - CO2_ec) / V_ec + v_psCO2 * V_cell / V_ec - v_hydrCO2ec)
  MOPS_in = MOPSt / 2
  MOPSH_in = MOPSt / 2
  v_MOPSbuff = 10000000 * (10^(-7.184) * MOPS - MOPSH * 10^(-pH_ec))
  dMOPSdt = clamp * (Flow * (MOPS_in - MOPS) / V_ec - v_MOPSbuff)
  dMOPSHdt = clamp * (Flow * (MOPSH_in - MOPSH) / V_ec + v_MOPSbuff)
  dpHecdt = clamp * (Flow * (10^(-pH_in) - 10^(-pH_ec)) / V_ec + v_hydrCO2ec / 1 + v_MOPSbuff / 1 + V_cell * v_MCT / (V_ec * 1)) / ((-ln(10)) * 10^(-pH_ec))

This is Common Phenotype of Resting Mouse EDL and SOL Muscles: Equal ATPase and Glycolytic Flux During Transient Anoxia (CellML model, repository ModelEngineering/ExplorerSB).

Publication: PMID 20308252

This model describes the extensor digitorum longus muscle during resting state. It runs in PCEnv, COR and OpenCell to reproduce the original matlab, provided by the model authors. The units are consistent throughout.
ABSTRACT: Rates of ATPase and glycolysis are several times faster in actively contracting mouse extensor digitorum longus muscle (EDL) than soleus (SOL), but we find these rates are not distinguishable at rest. We use a transient anoxic perturbation of steady state energy balance to decrease PCr reversibly and to measure the rates of ATPase and of lactate production without muscle activation or contraction. The rate of glycolytic ATP synthesis is less than the ATPase rate, accounting for the continual PCr decrease during anoxia in both muscles. We fit a mathematical model validated with properties of enzymes and solutes measured in vitro and appropriate for the transient perturbation of these muscles to experimental data to test whether the model accounts for the results. Simulations showed equal rates of ATPase and lactate production in both muscles. ATPase controls glycolytic flux by feedback from its products. Adenylate kinase function is critical because rise in [AMP] is necessary to activate glycogen phosphorylase. ATPase is the primary source of H+ production. The sum of contributions of the thirteen reactions of the glycogenolytic and glycolytic network to total proton load is negligible. The stoichiometry of lactate and H+ production is near unity. These results identify a default state of energy metabolism for resting muscle in which there is no difference in the metabolic phenotype of EDL and SOL. Therefore additional control mechanisms, involving higher ATPase flux and [Ca++], must exist to explain for the well-known difference in glycolytic rates in fast-twitch and slow-twitch muscles in actively contracting muscle.
The original paper reference is cited below:
Common Phenotype of Resting Mouse EDL and SOL Muscles: Equal ATPase and Glycolytic Flux During Transient Anoxia, Kalyan Vinnakota, Joshua Rusk, Lauren Palmer, Eric Shankland and Martin J. Kushmeric, 2010, Journal of Physiology, Epub, 1-56. PubMed ID: 20308252